Target: GBP5
Organism: Homo sapiens
Identifier: Q96PP8
Protein name: Guanylate-binding protein 5

Regulation collected from pathway and interaction resources:
AR (Androgen receptor) regulates transcription of GBP5 [HTRIdb; PMID 20610535]
FOXP3 (Forkhead box protein P3) regulates transcription of GBP5 [HTRIdb; PMID 20554955]
IRF1 (Interferon regulatory factor 1) induces transcription of GBP5 [GOA; PMID 25774715]
TAL1 (T-cell acute lymphocytic leukemia protein 1) regulates transcription of GBP5 [HOCOMOCO, PAZAR, DoRothEA confidence C; PMID 21795385]
Binding partners, no direction known: GBP1 [HINT, IntAct; PMID 21151871, 33961781]; GBP5 [HINT, HPRD, IntAct; PMID 20180847, 21151871, 33876762, 16189514]

Intercellular roles and location: intracellular, peripheral, transmembrane